N(7)-methylguanine-tRNA biosynthesis in Prochlorococcus marinus (strain NATL1A)

Class: tRNA modification

Member: tRNA (guanine-N(7)-)-methyltransferase, gene trmB (NATL1_03191), UniProt A2C073, EC 2.1.1.33
  guanosine(46) in tRNA + S-adenosyl-L-methionine = N(7)-methylguanosine(46) in tRNA + S-adenosyl-L-homocysteine [RHEA:42708]
  Function: Catalyzes the formation of N(7)-methylguanine at position 46 (m7G46) in tRNA.
  Evidence for the pathway: by sequence model
